Candidate Homo sapiens genes, from OCR of the figure and alias matching: BAK1

Caption: Two mechanisms of melatonin on the regulation of plant disease resistance. (A) Melatonin modulates the salicylic acid (SA) and jasmonic acid (JA) signaling cascades to enhance plant innate immunity against infection by various pathogens. The dotted lines indicate that the detailed processes remain unknown. (B) The PMTR1/CAND2 pathway regulates stomatal closure under pathogen infection. flg22: highly conserved N-terminal of flagellin epitope, recognized by FLS2; FLS2/BAK1: Flagellin Sensing 2/Brassinosteroid Insensitive 1-associated kinase 1; GPA1: G protein α subunit; PMTR1/CAND2: phyto-melatonin receptor; MAPK: mitogen-activated protein kinase.
Paper: Function, Mechanism, and Application of Plant Melatonin: An Update with a Focus on the Cereal Crop, Barley (Hordeum vulgare L.). Xinxing Yang, et al. Antioxidants (Basel). 2022 Apr;11(4):634. PMC9028855, F4
Pathway figure: Function, Mechanism, and Application of Plant Melatonin: An Update with a Focus on the Cereal Crop, Barley (Hordeum vulgare L.)
